Organism: Homo sapiens
Specific function: Has no protease activity. May reduce cytokine release in response to bacterial lipopolysaccharide during infections. Reduces activation of NF-kappa-B in response to TNF.
Domains: CARD (PF00619)

Associated metabolites
Lipopolysaccharide

Pathways
Alzheimer disease (map05010); Amyotrophic lateral sclerosis (map05014); Apoptosis (map04210); Hepatitis B (map05161); NOD-like receptor signaling pathway (map04621); Pathways of neurodegeneration - multiple diseases (map05022); Prion disease (map05020); Protein processing in endoplasmic reticulum (map04141)

Gene Ontology
Biological process: regulation of apoptotic process; regulation of inflammatory response; execution phase of apoptosis
Cellular component: cytoplasm; NLRP3 inflammasome complex; IPAF inflammasome complex; AIM2 inflammasome complex; endoplasmic reticulum
Molecular function: cysteine-type endopeptidase activity involved in apoptotic signaling pathway

References
PMID 16554811, PMID 12975309, PMID 12054529, PMID 15129283, PMID 16917906

Protein: Inactive caspase-12 (gene CASP12, UniProt Q6UXS9, HMDBP13756); also called CASP-12